# Fosfonet sodium (USAN/INN)
KEGG drug D04254

## Properties
Formula: C2H3O5P. 2Na. H2O
Exact mass: 201.9619
Mol weight: 202.01

## Efficacy
Antiviral, DNA polymerase inhibitor

## Targets
Herpesvirus DNA polymerase

## Pathways of the targets
Viral replication (ko03240)

## Class
Antiviral
DG02840  Anti-herpesvirus agent

## Classification
Anatomical Therapeutic Chemical (ATC) classification > J ANTIINFECTIVES FOR SYSTEMIC USE > J05 ANTIVIRALS FOR SYSTEMIC USE > J05A DIRECT ACTING ANTIVIRALS > J05AD Phosphonic acid derivatives > J05AD02 Fosfonet
Drug groups > Antiviral > DG02840  Anti-herpesvirus agent
Antimicrobials > Antivirals > Genome replication inhibitor > Herpesvirus DNA polymerase inhibitor

## Comment
Phosphonic acid derivative
ATC code: J05AD02
Chemical structure group: DG00652

## Cross-references
CAS: 54870-27-8
PubChem: 47206195
LigandBox: D04254
NIKKAJI: J244.951J
